Pathway: L-tryptophan degradation via pyruvate pathway
Organism: Nitratidesulfovibrio vulgaris (strain DP4) (Desulfovibrio vulgaris)

Class: Amino-acid degradation

Sub-pathway: indole and pyruvate from L-tryptophan
Step 1 of 1: Tryptophanase, gene tnaA (Dvul_1032), UniProt A1VC86, EC 4.1.99.1
  L-tryptophan + H2O = indole + pyruvate + NH4(+) [RHEA:19553]
  Cofactors: pyridoxal 5'-phosphate
  Evidence for the pathway: by sequence model
